Category: Left ventricular noncompaction
Organism: Homo sapiens
Source: DisGeNet, disease

Members (14):
1. ACTC1, DTNA, LDB3, LMNA, MIB1, MIB2, MYBPC3, MYH7, MYH7B, PKP2, PLEKHM2, PRDM16, TNNT2, TPM1